L-threonine biosynthesis in Halalkalibacterium halodurans (strain ATCC BAA-125 / DSM 18197 / FERM 7344 / JCM 9153 / C-125) (Bacillus halodurans)

Class: Amino-acid biosynthesis

Sub-pathway: L-threonine from L-aspartate
Step 4 of 5: Homoserine kinase, gene thrB (BH3420), UniProt Q9K7E4, EC 2.7.1.39
  L-homoserine + ATP = O-phospho-L-homoserine + ADP + H(+) [RHEA:13985]
  Location: Cytoplasm
  Function: Catalyzes the ATP-dependent phosphorylation of L-homoserine to L-homoserine phosphate.
  Evidence for the pathway: by sequence model
Step 5 of 5: Threonine synthase, gene thrC (BH3421), UniProt Q9K7E3, EC 4.2.3.1
  O-phospho-L-homoserine + H2O = L-threonine + phosphate [RHEA:10840]
  Cofactors: pyridoxal 5'-phosphate
